Reaction: H2O + Leukotriene A4 <-> 5S,6S-Dihydroxy-7,9-trans-11,14-cis-eicosatetraenoic acid (SABIO-RK)

Mus musculus: leukotriene-A4 hydrolase (EC 3.3.2.6), Lta4h (P24527). Source: Mutation of tyrosine 383 in leukotriene A4 hydrolase allows conversion of leukotriene A4 into 5S,6S-dihydroxy-7,9-trans-11,14-cis-eicosatetraenoic acid. Implications for the epoxide hydrolase mechanism (PMID 9287304).
  H2O + Leukotriene A4 => 5S,6S-Dihydroxy-7,9-trans-11,14-cis-eicosatetraenoic acid; Vmax 1.553e-05 mol s^-1 g^-1, kcat/Km(Leukotriene A4) 3.4e+04 M^-1 s^-1, kcat 1.07 s^-1, Km(Leukotriene A4) 3.1e-05 M, concentration(Enzyme) 0.1 mg/ml, concentration(Leukotriene A4) 5e-06 to 0.0001 M
  H2O + Leukotriene A4 => 5S,6S-Dihydroxy-7,9-trans-11,14-cis-eicosatetraenoic acid; inhibited by Bestatin; IC50(Bestatin) 1.7e-06 M, Ki(Bestatin) 1.3e-05 M, concentration(Leukotriene A4) 1.5e-05 to 9e-05 M, concentration(Enzyme) 0.1 mg/ml
Saccharomyces cerevisiae: leukotriene-A4 hydrolase (EC 3.3.2.6), LAP2 (Q10740). Source: Cloning and characterization of a bifunctional leukotriene A(4) hydrolase from Saccharomyces cerevisiae (PMID 10574934).
  Leukotriene A4 + H2O => 5S,6S-Dihydroxy-7,9-trans-11,14-cis-eicosatetraenoic acid; cofactor Zn2+